Arginine and proline metabolism in Chlamydomonas reinhardtii
Subsystem of Chang2011_MetabolicNetworkReconstruction_ChlamydomonasReinhardtii (BioModels MODEL1106200000), a genome-scale metabolic model of Chlamydomonas reinhardtii. It holds 30 reactions and 19 genes.

1. amino-acid N-acetyltransferase
   Acetyl-CoA + L-Glutamate -> N-Acetyl-L-glutamate + CoA + H+  (cytosol)
   Genes: CRv4_Au5.s2.g9696.t1

2. acetylglutamate kinase
   N-Acetyl-L-glutamate + ATP -> N-Acetyl-L-glutamyl 5-phosphate + ADP  (cytosol)
   Genes: CRv4_Au5.s1.g1272.t1

3. N-acetyl-gamma-glutamyl-phosphate reductase
   N-Acetyl-L-glutamyl 5-phosphate + H+ + NADPH -> N-Acetyl-L-glutamate 5-semialdehyde + NADP+ + Phosphate  (cytosol)
   Genes: CRv4_Au5.s1.g2185.t1

4. acetylornithine transaminase
   N-Acetyl-L-glutamate 5-semialdehyde + L-Glutamate <-> N2-Acetyl-L-ornithine + 2-Oxoglutarate  (cytosol)
   Genes: CRv4_Au5.s13.g4992.t1

5. acetylornithine deacetylase aminoacylase
   N2-Acetyl-L-ornithine + H2O -> Acetate + L-Ornithine  (cytosol)
   Genes: CRv4_Au5.s2.g8911.t1

6. glutamate N-acetyltransferase
   N2-Acetyl-L-ornithine + L-Glutamate <-> N-Acetyl-L-glutamate + L-Ornithine  (cytosol)
   Genes: CRv4_Au5.s16.g6947.t1

7. ornithine carbamoyltransferase, EC 2.1.3.3
   Carbamoyl phosphate + L-Ornithine <-> L-Citrulline + Phosphate  (cytosol)
   Genes: CRv4_Au5.s12.g2872.t1

8. argininosuccinate synthase, EC 6.3.4.5
   L-Aspartate + ATP + L-Citrulline -> AMP + N(omega)-(L-Arginino)succinate + 2 H+ + Diphosphate  (cytosol)
   Genes: CRv4_Au5.s9.g15792.t1

9. argininosuccinate lyase, EC 4.3.2.1
   N(omega)-(L-Arginino)succinate <-> L-Arginine + Fumarate  (cytosol)
   Genes: CRv4_Au5.s1.g1397.t1

10. arginine deiminase, EC 3.5.3.6
   L-Arginine + H+ + H2O -> L-Citrulline + Ammonium  (cytosol)

11. arginine---tRNA ligase
   L-Arginine + ATP + tRNA(Arg) -> AMP + L-Arginyl-tRNA(Arg) + Diphosphate  (cytosol)
   Genes: CRv4_Au5.s1.g2088.t1

12. nitric-oxide synthase, EC 1.14.13.39
   L-Arginine + NADPH + O2 -> L-Citrulline + 2 H+ + NADP+ + Nitric oxide  (cytosol)
   Genes: CRv4_Au5.s9.g15482.t1

13. L-Arginine,NADPH:oxygen oxidoreductase (N-(omega)-hydroxyarginine-forming), EC 1.14.13.39
   L-Arginine + H+ + NADPH + O2 -> H2O + NADP+ + N-(omega)-Hydroxyarginine  (cytosol)
   Genes: CRv4_Au5.s9.g15482.t1

14. N-(omega)-Hydroxyarginine,NADPH:oxygen oxidoreductase (nitric-oxide-forming), EC 1.14.13.39
   H+ + NADPH + 2 N-(omega)-Hydroxyarginine + 2 O2 -> 2 L-Citrulline + 2 H2O + NADP+ + 2 Nitric oxide  (cytosol)
   Genes: CRv4_Au5.s9.g15482.t1

15. alpha-Aminobutyryl histidine hydrolase, EC 3.4.13.18, 3.4.13.20, 3.4.13.3
   4-Aminobutanoate + L-Histidine -> H2O + Homocarnosine  (cytosol)
   Genes: CRv4_Au5.s13.g5199.t1

16. glutamate-5-semialdehyde dehydrogenase, mitochondria
   L-Glutamate 5-phosphate + H+ + NADPH -> L-Glutamate 5-semialdehyde + NADP+ + Phosphate  (mitochondria)
   Genes: CRv4_Au5.s1.g2200.t1

17. L-Ornithine:2-oxo-acid aminotransferase, EC 2.6.1.13
   2-Oxoglutarate + L-Ornithine <-> L-Glutamate 5-semialdehyde + L-Glutamate  (mitochondria)
   Genes: CRv4_Au5.s11.g2570.t1

18. acetylornithine transaminase, mitochondria
   N-Acetyl-L-glutamate 5-semialdehyde + L-Glutamate <-> N2-Acetyl-L-ornithine + 2-Oxoglutarate  (mitochondria)
   Genes: CRv4_Au5.s13.g4992.t1

19. glutamate dehydrogenase, mitochondria, EC 1.4.1.2, 1.4.1.3, 1.4.1.4
   L-Glutamate + H2O + NAD+ -> 2-Oxoglutarate + H+ + NADH + Ammonium  (mitochondria)
   Genes: CRv4_Au5.s5.g11987.t1 or CRv4_Au5.s9.g15251.t1

20. glutamate-5-semialdehyde dehydrogenase, glyoxysome, EC 1.2.1.41
   L-Glutamate 5-phosphate + H+ + NADPH -> L-Glutamate 5-semialdehyde + NADP+ + Phosphate  (glyoxysome)
   Genes: CRv4_Au5.s1.g2200.t1

21. pyrroline-5-carboxylate reductase, mitochondria, EC 1.5.1.2
   1-Pyrroline-5-carboxylate + 2 H+ + NADPH -> NADP+ + L-Proline  (mitochondria)
   Genes: CRv4_Au5.s3.g10247.t1

22. glutamate 5-kinase, EC 2.7.2.11
   ATP + L-Glutamate -> ADP + L-Glutamate 5-phosphate  (cytosol)
   Genes: CRv4_Au5.s17.g7160.t1

23. glutamate-5-semialdehyde dehydrogenase
   L-Glutamate 5-phosphate + H+ + NADPH -> L-Glutamate 5-semialdehyde + NADP+ + Phosphate  (cytosol)
   Genes: CRv4_Au5.s1.g2200.t1

24. Glutamate semialdehyde conversion
   L-Glutamate 5-semialdehyde <-> 1-Pyrroline-5-carboxylate + H+ + H2O  (cytosol)

25. pyrroline-5-carboxylate reductase, EC 1.5.1.2
   1-Pyrroline-5-carboxylate + 2 H+ + NADPH -> NADP+ + L-Proline  (cytosol)
   Genes: CRv4_Au5.s3.g10247.t1

26. proline---tRNA ligase
   ATP + L-Proline + tRNA(Pro) -> AMP + Diphosphate + L-Prolyl-tRNA(Pro)  (cytosol)
   Genes: CRv4_Au5.s9.g15599.t1

27. ornithine carbamoyltransferase, chloroplast, EC 2.1.3.3
   Carbamoyl phosphate + L-Ornithine <-> L-Citrulline + Phosphate  (chloroplast)
   Genes: CRv4_Au5.s12.g2872.t1

28. ornithine carbamoyltransferase, mitochondrial, EC 2.1.3.3
   Carbamoyl phosphate + L-Ornithine <-> L-Citrulline + Phosphate  (mitochondria)
   Genes: CRv4_Au5.s12.g2872.t1

29. glutamate dehydrogenase, EC 1.4.1.2, 1.4.1.3, 1.4.1.4
   L-Glutamate + H2O + NAD+ -> 2-Oxoglutarate + H+ + NADH + Ammonium  (chloroplast)

30. glutamate dehydrogenase [NAD(P)+]
   L-Glutamate + H2O + NADP+ -> 2-Oxoglutarate + H+ + NADPH + Ammonium  (chloroplast)